Organism: Homo sapiens

Regulation collected from pathway and interaction resources:
AR (Androgen receptor) regulates transcription of [this gene product] [HTRIdb; PMID 20610535]

Target: C11orf86
Identifier: A6NJI1
Protein name: Uncharacterized protein C11orf86